EC 1.3.7.7: ferredoxin:protochlorophyllide reductase (ATP-dependent) (BRENDA) (part 1 of 2)
Synonyms: bchB, bchL, bchN, ChlB, ChlL, ChlN, dark operative protochlorophyllide oxidoreductase, dark protochlorophyllide reductase, dark-operative DPOR, dark-operative Pchlide oxidoreductase, dark-operative protochlorophyllide oxidoreductase, dark-operative protochlorophyllide reductase, DPOR, light-independent (dark) Pchlide reductase, light-independent (dark-operative) Pchlide oxidoreductase, light-independent Pchlide oxidoreductase, light-independent Pchlide reductase, light-independent protochlorophyllide oxidoreductase, light-independent protochlorophyllide oxidoreductases, light-independent protochlorophyllide reductase, LIPOR, PORA, protochlorophyllide oxidoreductase, protochlorophyllide oxidoreductase complex
KEGG pathways: Biosynthesis of secondary metabolites; Porphyrin metabolism
MetaCyc pathways: 3,8-divinyl-chlorophyllide a biosynthesis II (anaerobic); 3,8-divinyl-chlorophyllide a biosynthesis III (aerobic, light independent)

Protein:
- Rhodobacter capsulatus, Thermosynechococcus vestitus, no activity in Thuja occidentalis, no activity in Thuja plicata, no activity in Thuja standishii, Rhodobacter capsulatus DB176, Leptolyngbya boryana, no activity in Hordeum vulgare, Prochlorococcus marinus, Synechocystis sp. [Nomata 2005, Nomata 2008, Kondo 2011, Broecker 2010a, Kusumi 2006, Muraki 2010, Fujita 1998, Raskin 2003, Broecker 2010b, Moser 2011, Kopecna 2013]
- gene chlB encoding the ChlB subunit of the enzyme complex; Pinus thunbergii [Nazir 2012]
- loblolly pine; Pinus taeda [Skinner 1999]
- strain IAM-M101; Leptolyngbya boryana [Fujita 1996]
- strain strain CB1029; Rhodobacter capsulatus [Fujita 2000]
- three subunits of DPOR, encoded by genes bchL, bchN and bchB; Cereibacter sphaeroides, Chlorobaculum tepidum, Chloroflexus aurantiacus, Heliobacterium mobile, Prochlorococcus marinus, Rhodobacter capsulatus [Reinbothe 2010]
- bchL (D5ANS3) (subunit bchL); Rhodobacter capsulatus SB1003 [Burke 1993]
- bchL (D5ANS3), bchB (P26163), bchN (P26164) (bchL (D5ANS3): subunit bchL; bchB (P26163): subunit bchB; strain SB1003; bchN (P26164): subunit bchN; strain SB1003); Rhodobacter capsulatus [Burke 1993]
- bchL (D5ANS3), bchN (P26164), bchB (P26163) (D5ANS3 i.e. iron-sulfur ATP-binding protein BchL, P26164 i.e. subunit BchN, P26163 i.e. reductase subunit BchB); Rhodobacter capsulatus, Rhodobacter capsulatus ATCC BAA-309 [Nomata 2016]
- bchL (Q9RFD6); Cereibacter sphaeroides [Sarma 2008]
- bchN (P26164) (subunit bchN); Rhodobacter capsulatus, Rhodobacter capsulatus ATCC BAA-309 [Silva 2014]
- C7EP38 (gene chlB; three constitutive plastid genes chlL, chlN, and chlB); Pinus mugo [Breznenova” 2010]
- chlB (C6KHP5), Q6H056, Q6H058 (chlB (C6KHP5): DPOR subunit B; strain UTEX 481, also called Calothrix sp. PCC 7601 and Tolypothrix sp. PCC 7601; Q6H056: DPOR subunit L; strain UTEX 481, also called Calothrix sp. PCC 7601 and Tolypothrix sp. PCC 7601; Q6H058: DPOR subunit N; strain UTEX 481, also called Calothrix sp. PCC 7601 and Tolypothrix sp. PCC 7601); Microchaete diplosiphon [Shui 2009]
- chlB (Q2L604), chlL (Q2L603), chlN (Q2L602) (subunit B, subunit L, and subunit N); Cunninghamia lanceolata [Kusumi 2006]
- chlB (Q2L619), chlL (Q2L618), chlN (Q2L617) (subunit B, subunit L and subunit N); Platycladus orientalis [Kusumi 2006]
- chlB (Q2L622), chlL (Q2L621), chlN (Q2L620) (subunit B, subunit L, and subunit N; variant Juniperus chinensis procumbens); Juniperus chinensis [Kusumi 2006]
- chlB (Q2L625), chlL (Q2L624), chlN (Q2L623) (subunit B, subunit L and subunit N); Juniperus rigida [Kusumi 2006]
- chlB (Q2L628), chlL (Q2L627), chlN (Q2L626) (subunit B, subunit L, and subunit N); Cupressus sempervirens [Kusumi 2006]
- chlB (Q2L631), chlL (Q2L630), chlN (Q2L629) (subunit B, subunit L, and subunit N); Chamaecyparis lawsoniana [Kusumi 2006]
- chlB (Q2L634), chlL (Q2L633), chlN (Q2L632) (subunit B, subunit L, and subunit N); Chamaecyparis obtusa [Kusumi 2006]
- chlB (Q2L637), chlL (Q2L636), chlN (Q2L635) (subunit B, subunit L, and subunit N); Chamaecyparis pisifera [Kusumi 2006]
- chlB (Q2L640), chlL (Q2L639), chlN (Q2L638) (subunit B, subunit L, and subunit N); Taxodium distichum [Kusumi 2006]
- chlB (Q2L643), chlL (Q2L642), chlN (Q2L641) (subunit B, subunit L, and subunit N); Glyptostrobus pensilis [Kusumi 2006]
- chlB (Q2L646), chlL (Q2L645), chlN (Q2L644) (subunit B, subunit L, and subunit N); Cryptomeria japonica [Kusumi 2006]
- chlB (Q2L652), chlL (Q2L651), chlN (Q2L650) (subunit B, subunit L, and subunit N); Sequoiadendron giganteum [Kusumi 2006]
- chlB (Q2L655), chlL (Q2L654), chlN (Q2L653) (subunit B, subunit L, and subunit N); Sequoia sempervirens [Kusumi 2006]
- chlB (Q2L658), chlL (Q2L657), chlN (Q2L656) (subunit B, subunit L, and subunit N); Metasequoia glyptostroboides [Kusumi 2006]
- chlB (Q6VQA8), chlL (Q6VQA9), chlN (Q7YKW4) (subunit B, subunit L, and subunit N; strain CS-41, also named Auxenochlorella protothecoides strain CS-41); Auxenochlorella protothecoides [Shi 2006]
- chlL (Q7VD39); Prochlorococcus marinus [Moser 2013]
- chlN (Q2L614), chlL (Q2L615), chlB (Q2L616) (chlN (Q2L614): subunit N; chlL (Q2L615): subunit L; chlB (Q2L616): subunit B); Thujopsis dolabrata [Kusumi 2006]
- G8ITI1 (gene chlB; three constitutive plastid genes chlL, chlN, and chlB); Pinus sylvestris [Breznenova” 2010]
- PORA (Q42536); Arabidopsis thaliana [Zhang 2017]

Reaction and mechanism:
- chlorophyllide a + oxidized ferredoxin + 2 ADP + 2 phosphate = protochlorophyllide a + reduced ferredoxin + 2 ATP + 2 H2O (dynamic switch mechanism of DPOR, catalytic mechanism and structure-function analysis, detailed overview); Prochlorococcus marinus [Moser 2013]
- chlorophyllide a + oxidized ferredoxin + 2 ADP + 2 phosphate = protochlorophyllide a + reduced ferredoxin + 2 ATP + 2 H2O (reaction mechanism and structure-function relationship, overview); Cereibacter sphaeroides, Rhodobacter capsulatus, Chloroflexus aurantiacus, Prochlorococcus marinus, Chlorobaculum tepidum, Heliobacterium mobile [Reinbothe 2010]
- chlorophyllide a + oxidized ferredoxin + 2 ADP + 2 phosphate = protochlorophyllide a + reduced ferredoxin + 2 ATP + 2 H2O (reaction mechanism for trans-specific reduction, overview); Rhodobacter capsulatus [Muraki 2010]

Natural substrates and products:
- proposed catalytic redox cycle of DPOR, overview; Prochlorococcus marinus [Broecker 2010b]
- chlorophyllide a + reduced ferredoxin + 2 ATP + 2 H2O -> protochlorophyllide + oxidized ferredoxin + 2 ADP + 2 phosphate + 2 H+; Thermosynechococcus vestitus, Rhodobacter capsulatus, Rhodobacter capsulatus DB176 [Broecker 2010a, Muraki 2010]
- chlorophyllide a + reduced ferredoxin + ATP -> protochlorophyllide + oxidized ferredoxin + ADP + phosphate; Auxenochlorella protothecoides [Shi 2006]
- protochlorophyllide + oxidized ferredoxin + ADP + phosphate -> chlorophyllide a + reduced ferredoxin + ATP; Rhodobacter capsulatus, Rhodobacter capsulatus SB1003, Leptolyngbya boryana [Burke 1993, Fujita 1996, Fujita 1998]
- protochlorophyllide a + reduced ferredoxin + 2 ATP + 2 H2O -> chlorophyllide a + oxidized ferredoxin + 2 ADP + 2 phosphate; Prochlorococcus marinus, Pinus mugo, Pinus sylvestris, Synechocystis sp., Cereibacter sphaeroides, Rhodobacter capsulatus, Chloroflexus aurantiacus, Chlorobaculum tepidum, Heliobacterium mobile [Broecker 2010b, Moser 2011, Breznenova” 2010, Kopecna 2013, Moser 2013, Reinbothe 2010]

Substrates and products:
- DPOR is a nitrogenase-like enzyme consisting of two components, L-protein (a BchL dimer) and NB-protein (a BchN-BchB heterotetramer); Rhodobacter capsulatus, Rhodobacter capsulatus DB176 [Muraki 2010]
- The reaction mechanism begins with single-electron reduction of the substrate by the (Cys)3Asp-ligated [4Fe-4S]-center, yielding a negatively-charged intermediate. Depending on the rate of Fe-S cluster re-reduction, the reaction either proceeds through double protonation of the single-electron-reduced substrate, or by alternating proton/electron transfer. The Fe-S cluster rereduction should be the rate-limiting stage of the process; Rhodobacter capsulatus, Rhodobacter capsulatus ATCC BAA-309 [Silva 2014]
- although chlorophyllide c binds to the substrate-binding pocket in the NB-protein, the C17-C18 double bond on the D-ring of chlorophyllide c is not reduced by the DPOR; Rhodobacter capsulatus [Kondo 2011]
- each catalytic BchN-BchB unit contains one protochlorophyllidee and one iron-sulfur NB-cluster coordinated uniquely by one aspartate and three cysteines. Unique aspartate ligation is not necessarily needed for the cluster assembly but is essential for the catalytic activity. Specific protochlorophyllide-binding accompanies the partial unwinding of an alpha-helix that belongs to the next catalytic BchN-BchB unit, unique trans-specific reduction mechanism in which the distorted C17-propionate of protochlorophyllid and an aspartate from BchB serve as proton donors for C18 and C17 of protochlorophyllide, respectively, overview; Rhodobacter capsulatus, Rhodobacter capsulatus DB176 [Muraki 2010]
- the C175C18 double bond of chlorophyll c is not reduced by DPOR; Rhodobacter capsulatus, Rhodobacter capsulatus DB176 [Muraki 2010]
- the invitro assay is performed with purified recombinant GST-tagged (ChlN/ChlB)2 complex and a ChlL2 subunit purified from Prochlorococcus marinus; Thermosynechococcus vestitus [Broecker 2010a]
- chlorophyllide a + reduced ferredoxin + 2 ATP + 2 H2O -> protochlorophyllide + oxidized ferredoxin + 2 ADP + 2 phosphate + 2 H+ (ferredoxin provides a single electron to ChlL2, which in turn transfers an electron to (ChlN/ChlB)2. Hydrolysis of the two ATP molecules results in the dissociation of ChlL2 from reduced (ChlN/ChlB)2. Protochlorophyllide reduction is completed after two sequential catalytic redox cycles. Substrate recognition by (ChlN/ChlB)2 essentially involves all functional groups of the substrate, modeling of the substrate binding site of (ChlN/ChlB)2, overview. Electron transfer pathway via the various redox centers of DPOR to the substrate, overview); Thermosynechococcus vestitus [Broecker 2010a]
- chlorophyllide a + reduced ferredoxin + ATP -> protochlorophyllide + oxidized ferredoxin + ADP + phosphate; Rhodobacter capsulatus, Rhodobacter capsulatus DB176 [Muraki 2010]
- protochlorophyllide + oxidized ferredoxin + ADP + phosphate -> chlorophyllide a + reduced ferredoxin + ATP; Rhodobacter capsulatus, Microchaete diplosiphon, Cereibacter sphaeroides [Fujita 2000, Nomata 2005, Nomata 2008, Shui 2009, Sarma 2008]
- protochlorophyllide + oxidized ferredoxin + ADP + phosphate -> chlorophyllide a + reduced ferredoxin + ATP (DPOR catalyzes the stereo-specific reduction of C17-C18 double bond on the D-ring of protochlorophyllide); Rhodobacter capsulatus [Kondo 2011]
- protochlorophyllide a + reduced ferredoxin + 2 ATP + 2 H2O -> chlorophyllide a + oxidized ferredoxin + 2 ADP + 2 phosphate (DPOR catalyzes the formation of chlorophyllide a through ATP-dependent, stereospecific reduction of the C-17=C-18 double bond of Pchlide ring D); Prochlorococcus marinus [Moser 2013]
- protochlorophyllide a + reduced ferredoxin + 2 ATP + 2 H2O -> chlorophyllide a + oxidized ferredoxin + 2 ADP + 2 phosphate (the homodimeric ChlL2 subunit carrying a [4Fe-4S] cluster transfers electrons to the corresponding heterotetrameric catalytic subunit (ChlN/ChlB)2, which also possesses a redox active [4Fe-4S] cluster); Prochlorococcus marinus [Broecker 2010b]
- protochlorophyllide a + reduced ferredoxin + 4 ATP + 4 H2O -> chlorophyllide a + oxidized ferredoxin + 4 ADP + 4 phosphate; Rhodobacter capsulatus, Rhodobacter capsulatus ATCC BAA-309 [Nomata 2016]

Cofactors:
- 4Fe-4S-center; Cereibacter sphaeroides, Rhodobacter capsulatus [Sarma 2008, Muraki 2010]
- 4Fe-4S-center (NB-protein of DPOR carries two oxygen-tolerant [4Fe4S] clusters); Rhodobacter capsulatus [Nomata 2008]
- 4Fe-4S-center (the L-protein carries a [4Fe-4S] cluster between the protomers that is very similar to that of the nitrogenase Fe protein. The NB-protein also carries a [4Fe-4S] cluster that mediates electrons from the L-cluster to the protochlorophyllide molecule); Rhodobacter capsulatus [Kondo 2011]
- 4Fe-4S-center (the enzyme contains an Fe-S cluster as redox center in all subunits); Auxenochlorella protothecoides [Shi 2006]
- [4Fe-4S]-center (reaction potential of the FeS cluster shows pH-dependence); Rhodobacter capsulatus [Silva 2014]
- ADP; Rhodobacter capsulatus, Microchaete diplosiphon, Cereibacter sphaeroides, Leptolyngbya boryana [Fujita 2000, Nomata 2005, Nomata 2008, Shui 2009, Sarma 2008, Kondo 2011, Burke 1993, Fujita 1996, Fujita 1998]
- ATP; Rhodobacter capsulatus, Prochlorococcus marinus, Pinus mugo, Pinus sylvestris, Synechocystis sp., Cereibacter sphaeroides, Chloroflexus aurantiacus, Chlorobaculum tepidum, Heliobacterium mobile [Muraki 2010, Broecker 2010b, Breznenova” 2010, Kopecna 2013, Moser 2013, Reinbothe 2010]
- ATP (dependent on, the homodimeric ChlL2 bearing an intersubunit [4Fe-4S] cluster is an ATP-dependent reductase); Thermosynechococcus vestitus [Broecker 2010a]
- ATP (dependent on, the homodimeric subunit ChlL2 functions as an ATP-dependent switch protein, triggering the transient interaction of ChlL2 and heterotetrameric catalytic subunit (ChlN/ChlB)2); Prochlorococcus marinus [Moser 2011]
- ATP (subunit L contains the ATP-binding motif); Auxenochlorella protothecoides [Shi 2006]
- Ferredoxin; Prochlorococcus marinus, Pinus mugo, Pinus sylvestris, Synechocystis sp., Cereibacter sphaeroides, Rhodobacter capsulatus, Chloroflexus aurantiacus, Chlorobaculum tepidum, Heliobacterium mobile [Broecker 2010b, Breznenova” 2010, Kopecna 2013, Moser 2013, Reinbothe 2010]
- Ferredoxin (each catalytic BchN-BchB unit contains one protochlorophyllidee and one iron-sulfur NB-cluster coordinated uniquely by one aspartate and three cysteines. Unique aspartate ligation is not necessarily needed for the cluster assembly but is essential for the catalytic activity, overview); Rhodobacter capsulatus [Muraki 2010]
- Ferredoxin (the enzyme contains intersubunit [4Fe-4S] cluster in the homodimer formed by two ChlL subunits. The [4Fe-4S] cluster coordinated by an aspartate oxygen alongside three cysteine ligands, structure, overview. Iron-sulfur cluster coordination in DPOR compared to nitrogenase, overview); Thermosynechococcus vestitus [Broecker 2010a]

Metals and ions:
- Fe2+ (DPOR contains 7.23 mol Fe2+ per NB-protein); Rhodobacter capsulatus [Nomata 2008]
- Fe2+ (in [4Fe-4S] clusters); Cereibacter sphaeroides, Chloroflexus aurantiacus, Prochlorococcus marinus, Heliobacterium mobile [Reinbothe 2010]
- Fe2+ (in [4Fe4S] clusters); Rhodobacter capsulatus, Chlorobaculum tepidum [Reinbothe 2010]
- Fe2+ (iron-sulfur cluster in the NB protein); Rhodobacter capsulatus [Muraki 2010]
- Fe2+ (the enzyme contains intersubunit [4Fe-4S] cluster in the homodimer formed by two ChlL subunits. The [4Fe-4S] cluster coordinated by an aspartate oxygen alongside three cysteine ligands, structure, overview); Thermosynechococcus vestitus [Broecker 2010a]
- Fe2+ (the homodimeric ChlL2 subunit carries a [4Fe-4S] cluster); Prochlorococcus marinus [Broecker 2010b]
- Fe2+ (the purified, recombinant protein L contains 3.6 mol of Fe/mol of protein L homodimer, consistent with the presence of a [4Fe-4S] cluster); Cereibacter sphaeroides [Sarma 2008]
- Fe2+ (transfer of a single electron from the [4Fe-4S] cluster of ChlL2 onto a second [4Fe-4S] cluster located on (ChlN/ChlB)2); Prochlorococcus marinus [Moser 2011]
- Fe2+ (two redox-active [4Fe-4S] clusters, both [4Fe-4S] clusters are centered around the extended axis: the L2 cluster is symmetrically ligated by four cysteinyl ligands between the two subunits, whereas the NB cluster is asymmetrically ligated by three cysteine residues from subunit N and one aspartate residue from subunit B); Prochlorococcus marinus [Moser 2013]
- Mg2+; Thermosynechococcus vestitus, Rhodobacter capsulatus [Broecker 2010a, Muraki 2010]
- Mg2+ (required); Synechocystis sp., Prochlorococcus marinus, Cereibacter sphaeroides, Rhodobacter capsulatus, Chloroflexus aurantiacus, Chlorobaculum tepidum, Heliobacterium mobile [Kopecna 2013, Moser 2013, Reinbothe 2010]

Activators (+):
- Dithionite (dark protochlorophyllide reductase activity is dependent on the reductant dithionite); Rhodobacter capsulatus [Fujita 2000]

Inhibitors (-):
- chlorophyll c (competitive inhibitor); Rhodobacter capsulatus [Muraki 2010]

KM:
- 0.0106 mM for protochlorophyllide (in 100 mM HEPES-KOH (pH 7.4), 5 mM MgCl2, 5 mM dithiothreitol, at 34°C); Rhodobacter capsulatus [Nomata 2005]

Specific activity:
- 0.026 µmol/min/mg (purified recombinant protochlorophyllide-bound NB-protein, recovered from crystals, pH not specified in the publication, temperature not specified in the publication); Rhodobacter capsulatus [Muraki 2010]
- 0.0262 µmol/min/mg (purified enzyme, pH not specified in the publication, at 34°C); Rhodobacter capsulatus [Nomata 2008]
- 0.05 µmol/min/mg (purified recombinant protochlorophyllide-free NB-protein, recovered from crystals, pH not specified in the publication, temperature not specified in the publication); Rhodobacter capsulatus [Muraki 2010]

Function:
- dark-grown seedlings of Pinus mugo accumulate chlorophyll and its precursor protochlorophyllide; Pinus mugo [Breznenova” 2010]
- dark-grown seedlings of Pinus sylvestris accumulate chlorophyll and its precursor protochlorophyllide; Pinus sylvestris [Breznenova” 2010]
- some purple bacteria contain Bchl b, and heliobacteria such as Heliobacillus mobilis contain Bchl g, as compared to Chl a and Chl b of higher plants; Heliobacterium mobile [Reinbothe 2010]
- the homodimeric subunit ChlL2 transfers electrons to the corresponding heterotetrameric catalytic subunit (ChlN/ChlB)2, transfer of a single electron from the [4Fe-4S] cluster of ChlL2 onto a second [4Fe-4S] cluster located on (ChlN/ChlB)2; Prochlorococcus marinus [Moser 2011]
- the organism contains another type of Chl, bacteriochlorophyll (Bchl) a, as compared to Chl a and Chl b of higher plants; Chloroflexus aurantiacus, Chlorobaculum tepidum [Reinbothe 2010]
- the organism contains another type of Chl, bacteriochlorophyll (Bchl) a, as compared to Chl a and Chl b of higher plants. Residue Asp36 is not necessary for enzyme complex formation but for enzyme activity. Subunit BchB possesses a unique C-terminal region consisting of approximately 100 amino acid residues (Phe422-Arg525), which is probably important for protochlorophyllide reduction; Rhodobacter capsulatus [Reinbothe 2010]
- transient protein-protein interaction of ChlL2 and (ChlN/ChlB)2 is essential for the ATP-dependent electron transfer processes catalyzed by DPOR. Efficient octameric (ChlN/ChlB)2(ChlL2)2 enzyme complex formation required the presence of protochlorophyllide. Complete ATP hydrolysis is a prerequisite for intersubunit electron transfer; Prochlorococcus marinus [Broecker 2010b]
- upon complex formation, substantial ATP-dependent conformational rearrangements of L2 trigger the protein-protein interactions with (NB)2 as well as the electron transduction via redox-active [4Fe-4S] clusters, dynamic interplay between L2 and (NB)2. Asp155 is responsible for positioning and/or activating a specific water molecule for the subsequent ATP hydrolysis, whereas Lys37 of the P-loop possibly assists the release of gamma-phosphate upon ATP hydrolysis; Prochlorococcus marinus [Moser 2013]
- evolution (cyanobacteria, algae, bryophytes, pteridophytes and gymnosperms use an additional, light-independent enzyme dubbed dark-operative Pchlide oxidoreductase for chlorophyll biosynthesis, besides a light-dependent enzyme, mechanisms of protochlorophyllide a reduction in photosynthetic organisms, ooverview); Rhodobacter capsulatus, Chloroflexus aurantiacus, Prochlorococcus marinus, Chlorobaculum tepidum, Heliobacterium mobile [Reinbothe 2010]
- evolution (cyanobacteria, algae, bryophytes, pteridophytes and gymnosperms use an additional, light-independent enzyme dubbed dark-operative Pchlide oxidoreductase for chlorophyll biosynthesis, besides a light-dependent enzyme, mechanisms of protochlorophyllide a reduction in photosynthetic organisms, overview); Cereibacter sphaeroides [Reinbothe 2010]
- evolution (protein-protein interaction surfaces for transition state complexes of DPOR and nitrogenase, using PDB ID code 1M34, analysis of catalytic differences and similarities between DPOR and nitrogenase, overview); Prochlorococcus marinus [Moser 2013]
- evolution (the enzyme is involved in the biosynthesis of chlorophylls and bacteriochlorophylls in gymnosperm, ferns, algae, and photosynthetic bacteria); Prochlorococcus marinus [Moser 2011]
- malfunction (a strain lacking DPOR contains about 25% of the wild-type level of photosystems PSII and PSI when cultivated under light-activated heterotrophic growth conditions. Deletion of the chlL gene abolishes activity of the DPOR enzyme. Absence of the chlL gene causes a further 20% decrease in Chl content and therefore the resulting (pCER:por)/Dpor/DchlL strain termed SynPORreg reaches only 60-70% of Chl content present in wild-type); Synechocystis sp. [Kopecna 2013]
- metabolism (chlorophyll biosynthesis is catalyzed by two multi subunit enzymes; a light-dependent and a light-independent protochlorophyllide oxidoreductase); Pinus thunbergii [Nazir 2012]
- metabolism (protochlorophyllide reduction is a key regulatory step in Chl biosynthesis); Pinus mugo, Pinus sylvestris [Breznenova” 2010]
- metabolism (the three-subunit enzyme dubbed DPOR operates in the synthesis of Bchls a, b, and g); Rhodobacter capsulatus, Chloroflexus aurantiacus, Chlorobaculum tepidum, Heliobacterium mobile [Reinbothe 2010]
- metabolism (two independent enzymes catalyze the reduction of protochlorophyllide to chlorophyllide, which is the penultimate step in chlorophyll biosynthesis. One is light-dependent NADPH:protochlorophyllide oxidoreductase and the second type is dark-operative protochlorophyllide oxidoreductase); Synechocystis sp. [Kopecna 2013]
- physiological function (DPOR is a determinant enzyme for greening ability in the dark); Leptolyngbya boryana [Fujita 1998]
- physiological function (DPOR performs reduction of the C17-C18 double bond of protochlorophyllide to form chlorophyllide a, the direct precursor of chlorophyll a in a light-independent, dark-operative way of action); Rhodobacter capsulatus [Muraki 2010]
- physiological function (DPOR plays a key role in the ability to synthesize chlorophyll in darkness); Thujopsis dolabrata, Platycladus orientalis, Juniperus rigida, Juniperus chinensis, Cupressus sempervirens, Chamaecyparis pisifera, Chamaecyparis obtusa, Chamaecyparis lawsoniana, Taxodium distichum, Glyptostrobus pensilis, Cryptomeria japonica, Sequoiadendron giganteum, Sequoia sempervirens, Metasequoia glyptostroboides, Cunninghamia lanceolata [Kusumi 2006]
- physiological function (during chlorophyll biosynthesis in photosynthetic bacteria, cyanobacteria, green algae and gymnosperms, dark-operative protochlorophyllide oxidoreductase, a nitrogenase-like metalloenzyme, catalyzes the chemically challenging two-electron reduction of the fully conjugated ring system of protochlorophyllide a. The reduction of the C-17=C-18 double bond results in the characteristic ring architecture of all chlorophylls, thereby altering the absorption properties of the molecule and providing the basis for light-capturing and energytransduction processes of photosynthesis); Prochlorococcus marinus [Moser 2013]
- physiological function (light-independent protochlorophyllide reductase is required for protochlorophyllide reduction in the dark); Auxenochlorella protothecoides [Shi 2006]
- physiological function (the expression of NADPH:protochlorophyllide oxidoreductase A (PorA), PorB, and PorC, which catalyze a key step in chlorophyll biosynthesis, is increased in the BRM mutants, defective in a SWI2/SNF2 chromatin-remodeling ATPase); Arabidopsis thaliana [Zhang 2017]

Expression:
- down-regulated (DPOR gene transcripts are down-regulated 2-5fold in the dark); Microchaete diplosiphon [Shui 2009]
- down-regulated (DPOR gene transcripts are down-regulated 2-5fold in the dark. After a brief increase at 30 min the transcript level of DPOR subunit N drops precipitously, and within 4 h in the dark the DPOR subunit N transcript levels are just under 20% of those of green light-grown cells); Microchaete diplosiphon [Shui 2009]
- down-regulated (DPOR gene transcripts are down-regulated 2-5fold in the dark. Within 30 min in the dark the DPOR subunit B transcript abundance drops to approximately 70% that of green light-grown cells and remains at that level before dropping to approximately 40% that of green light-grown cells at 4 h); Microchaete diplosiphon [Shui 2009]
- up-regulated (the expression of NADPH:protochlorophyllide oxidoreductase A (PorA), PorB, and PorC, which catalyze a key step in chlorophyll biosynthesis, is increased in the BRM mutants, defective in a SWI2/SNF2 chromatin-remodeling ATPase. BRM physically interacte with the bHLH transcription factor phytochrome-interacting factor PIF1 through its N-terminal domains); Arabidopsis thaliana [Zhang 2017]
- up-regulated (the highest levels of the three plastid gene transcripts chlL, chlN, and chlB encoding subunits of the light-independent protochlorophyllide reductase are detected within the top one-third of the stem and decrease gradually towards the stem/root transition zone in dark-grown seedlings); Pinus taeda [Skinner 1999]
- up-regulated (the level of theLIPOR subunit L mRNA of Chlorella protothecoides strain CS-41 is much higher in the light than in the dark); Auxenochlorella protothecoides [Shi 2006]
- up-regulated (the transcript level of DPOR subunit B is up-regulated approximately 2fold in green light relative to levels in red light); Microchaete diplosiphon [Shui 2009]
- up-regulated (transcripts levels of all DPOR genes are up-regulated approximately 2fold in green light relative to levels in red light); Microchaete diplosiphon [Shui 2009]

References:
[Fujita 2000] Fujita, Y.; Bauer, C.E. Reconstitution of light-independent protochlorophyllide reductase from purified bchl and BchN-BchB subunits. In vitro confirmation of nitrogenase-like features of a bacteriochlorophyll biosynthesis enzyme (2000), J. Biol. Chem., 275, 23583-23588.
[Nomata 2005] Nomata, J.; Swem, L.R.; Bauer, C.E.; Fujita, Y. Overexpression and characterization of dark-operative protochlorophyllide reductase from Rhodobacter capsulatus (2005), Biochim. Biophys. Acta, 1708, 229-237.
[Shi 2006] Shi, C.; Shi, X. Characterization of three genes encoding the subunits of light-independent protochlorophyllide reductase in Chlorella protothecoides CS-41 (2006), Biotechnol. Prog., 22, 1050-1055.
[Nomata 2008] Nomata, J.; Ogawa, T.; Kitashima, M.; Inoue, K.; Fujita, Y. NB-protein (BchN-BchB) of dark-operative protochlorophyllide reductase is the catalytic component containing oxygen-tolerant Fe-S clusters (2008), FEBS Lett., 582, 1346-1350.
[Shui 2009] Shui, J.; Saunders, E.; Needleman, R.; Nappi, M.; Cooper, J.; Hall, L.; Kehoe, D.; Stowe-Evans, E. Light-dependent and light-independent protochlorophyllide oxidoreductases in the chromatically adapting cyanobacterium Fremyella diplosiphon UTEX 481 (2009), Plant Cell Physiol., 50, 1507-1521.
[Sarma 2008] Sarma, R.; Barney, B.M.; Hamilton, T.L.; Jones, A.; Seefeldt, L.C.; Peters, J.W. Crystal structure of the L protein of Rhodobacter sphaeroides light-independent protochlorophyllide reductase with MgADP bound: a homologue of the nitrogenase Fe protein (2008), Biochemistry, 47, 13004-13015.
[Kondo 2011] Kondo, T.; Nomata, J.; Fujita, Y.; Itoh, S. EPR study of 1Asp-3Cys ligated 4Fe-4S iron-sulfur cluster in NB-protein (BchN-BchB)2 of a dark-operative protochlorophyllide reductase complex (2011), FEBS Lett., 585, 214-218.
[Burke 1993] Burke, D.H.; Alberti, M.; Hearst, J.E. bchFNBH bacteriochlorophyll synthesis genes of Rhodobacter capsulatus and identification of the third subunit of light-independent protochlorophyllide reductase in bacteria and plants (1993), J. Bacteriol., 175, 2414-2422.
[Broecker 2010a] Broecker, M.J.; Schomburg, S.; Heinz, D.W.; Jahn, D.; Schubert, W.D.; Moser, J. Crystal structure of the nitrogenase-like dark operative protochlorophyllide oxidoreductase catalytic complex (ChlN/ChlB)2 (2010), J. Biol. Chem., 285, 27336-27345.
[Kusumi 2006] Kusumi, J.; Sato, A.; Tachida, H. Proceedings of the SMBE Tri-National Young Investigators Workshop 2005. Relaxation of functional constraint on light-independent protochlorophyllide oxidoreductase in Thuja (2006), Mol. Biol. Evol., 23, 941-948.
[Muraki 2010] Muraki, N.; Nomata, J.; Ebata, K.; Mizoguchi, T.; Shiba, T.; Tamiaki, H.; Kurisu, G.; Fujita, Y. X-ray crystal structure of the light-independent protochlorophyllide reductase (2010), Nature, 465, 110-114.
[Fujita 1996] Fujita, Y.; Takagi, H.; Hase, T. Identification of the chlB gene and the gene product essential for the light-independent chlorophyll biosynthesis in the cyanobacterium Plectonema boryanum (1996), Plant Cell Physiol., 37, 313-323.
[Fujita 1998] Fujita, Y.; Takagi, H.; Hase, T. Cloning of the gene encoding a protochlorophyllide reductase: the physiological significance of the co-existence of light-dependent and -independent protochlorophyllide reduction systems in the cyanobacterium Plectonema boryanum (1998), Plant Cell Physiol., 39, 177-185.
[Skinner 1999] Skinner, J.S.; Timko, M.P. Differential expression of genes encoding the light-dependent and light-independent enzymes for protochlorophyllide reduction during development in loblolly pine (1999), Plant Mol. Biol., 39, 577-592.
[Raskin 2003] Raskin, V.I.; Schwartz, A. Experimental approach to elucidating the mechanism of light-independent chlorophyll biosynthesis in greening barley (2003), Plant Physiol., 133, 25-28.
[Broecker 2010b] Broecker, M.J.; Waetzlich, D.; Saggu, M.; Lendzian, F.; Moser, J.; Jahn, D. Biosynthesis of (bacterio)chlorophylls: ATP-dependent transient subunit interaction and electron transfer of dark operative protochlorophyllide oxidoreductase (2010), J. Biol. Chem., 285, 8268-8277.
[Moser 2011] Moser, J.; Broecker, M.J. Methods for nitrogenase-like dark operative protochlorophyllide oxidoreductase (2011), Methods Mol. Biol., 766, 129-143.
[Nazir 2012] Nazir, S.; Khan, M.S. Chloroplast-encoded chlB gene from Pinus thunbergii promotes root and early chlorophyll pigment development in Nicotiana tabaccum (2012), Mol. Biol. Rep., 39, 10637-10646.
[Breznenova” 2010] Breznenova”, K.; Demko, V.; Pavlovic, A.; Galova”, E.; Balazova”, R.; Hudak, J. Light-independent accumulation of essential chlorophyll biosynthesis- and photosynthesis-related proteins in Pinus mugo and Pinus sylvestris seedlings (2010), Photosynthetica, 48, 16-22.
[Kopecna 2013] Kopecna, J.; Sobotka, R.; Komenda, J. Inhibition of chlorophyll biosynthesis at the protochlorophyllide reduction step results in the parallel depletion of photosystem I and photosystem II in the cyanobacterium Synechocystis PCC 6803 (2013), Planta, 237, 497-508.
[Moser 2013] Moser, J.; Lange, C.; Krausze, J.; Rebelein, J.; Schubert, W.D.; Ribbe, M.W.; Heinz, D.W.; Jahn, D. Structure of ADP-aluminium fluoride-stabilized protochlorophyllide oxidoreductase complex (2013), Proc. Natl. Acad. Sci. USA, 110, 2094-2098.
[Reinbothe 2010] Reinbothe, C.; El Bakkouri, M.; Buhr, F.; Muraki, N.; Nomata, J.; Kurisu, G.; Fujita, Y.; Reinbothe, S. Chlorophyll biosynthesis: spotlight on protochlorophyllide reduction (2010), Trends Plant Sci., 15, 614-624.
[Nomata 2016] Nomata, J.; Terauchi, K.; Fujita, Y. Stoichiometry of ATP hydrolysis and chlorophyllide formation of dark-operative protochlorophyllide oxidoreductase from Rhodobacter capsulatus (2016), Biochem. Biophys. Res. Commun., 470, 704-709 .
[Zhang 2017] Zhang, D.; Li, Y.; Zhang, X.; Zha, P.; Lin, R. The SWI2/SNF2 chromatin-remodeling ATPase BRAHMA regulates chlorophyll biosynthesis in Arabidopsis (2017), Mol. Plant, 10, 155-167 .
[Silva 2014] Silva, P.J. With or without light comparing the reaction mechanism of dark-operative protochlorophyllide oxidoreductase with the energetic requirements of the light-dependent protochlorophyllide oxidoreductase (2014), PeerJ, 2, e551 .